Relations of Homo sapiens MICAL1 in PhosphoSitePlus, through Pathway Commons

MICAL1 has its phosphorylation controlled by PAK1 [PMID 20736484, 21712546, 23882029, 36198272]; PAK2 [PMID 20736484, 21712546, 23882029, 36198272].